Organism: Homo sapiens
Source: Exocarta, tissue

Members (5):
A2M, CD5L, FGB, FGG, FN1

Category: Synovial fluid